hypericin biosynthesis

Organisms with evidence: Hypericum perforatum
Source: MetaCyc

Identifier: PWY-5780
Pathway class: Quinone Secondary Metabolite Biosynthesis
Expected taxonomic range: Hypericaceae

Reaction steps:
1. emodin + emodin anthrone + H+ => emodin dianthrone + H2O (EC 4.2.1.-; RXN-14896)
   enzyme: phenolic oxidative coupling protein [Hypericum perforatum], encoded by Hyp-1 (Q8H1L1)
2. emodin dianthrone + oxygen + a reduced unknown electron carrier => protohypericin + 2 H2O + an oxidized unknown electron carrier + 2 H+ (EC 1.10.3.-; RXN-9072)
   enzyme: emodin dianthrone oxidative coupling protein [Hypericum perforatum], encoded by Hyp-1 (Q8H1L1)
3. protohypericin + oxygen + a reduced unknown electron carrier => hypericin + 2 H2O + an oxidized unknown electron carrier (EC 1.10.3.-; RXN-9073)
   enzyme: phenolic oxidative coupling protein [Hypericum perforatum], encoded by Hyp-1 (Q8H1L1)

Genes (1): Hyp-1
